MNXR118228: MegDV

Reaction: dTDP-3-N,N-dimethylamino-4-oxo-2,3,6-trideoxy-L-allose (MNXM1100561) + H(+) (MNXM1) + NADPH (MNXM738702) = NADP(+) (MNXM5) + dTDP-L-megosamine (MNXM6262)
Mass and charge balanced.
Compounds:
- dTDP-3-N,N-dimethylamino-4-oxo-2,3,6-trideoxy-L-allose (MNXM1100561; keggC:C21074), C18H29N3O13P2, charge 0, SMILES CC1=CN([C@H]2C[C@H](O)[C@@H](COP(=O)(O)OP(=O)(O)O[C@@H]3C[C@@H](N(C)C)C(=O)[C@H](C)O3)O2)C(=O)NC1=O
- H(+) (MNXM1; mnx:PROTON), H, charge 1, SMILES [H+]
- NADPH (MNXM738702; chebi:57783), C21H26N7O17P3, charge -4, SMILES NC(=O)C1=CN([C@@H]2O[C@H](COP(=O)([O-])OP(=O)([O-])OC[C@H]3O[C@@H](N4C=NC5=C4N=CN=C5N)[C@H](OP(=O)([O-])[O-])[C@@H]3O)[C@@H](O)[C@H]2O)C=CC1
- NADP(+) (MNXM5; chebi:58349), C21H25N7O17P3, charge -3, SMILES NC(=O)C1=CC=C[N+]([C@@H]2O[C@H](COP(=O)([O-])OP(=O)([O-])OC[C@H]3O[C@@H](N4C=NC5=C4N=CN=C5N)[C@H](OP(=O)([O-])[O-])[C@@H]3O)[C@@H](O)[C@H]2O)=C1
- dTDP-L-megosamine (MNXM6262; chebi:29730), C18H31N3O13P2, charge 0, SMILES CC1=CN([C@H]2C[C@H](O)[C@@H](COP(=O)(O)OP(=O)(O)O[C@@H]3C[C@@H](N(C)C)[C@@H](O)[C@H](C)O3)O2)C(=O)NC1=O
EC numbers: 1.1.1

The same reaction in each source database:
- MetaCyc RXN-13660 (MegDV): dTDP-beta-L-megosamine + NADP+ <= dTDP-3-N,N-dimethylamino-4-oxo-2,3,6-trideoxy-beta-L-glucose + NADPH + H+
- ModelSEED rxn40903 (MegDV): NADP + dTDP-L-megosamine = NADPH + H+ + dTDP-3-N,N-dimethylamino-4-oxo-2,3,6-trideoxy-alpha-L-glucose
